Pik3c2b (MGI:MGI:2685045)
GO-CAM causal activity model. Organism: Mus musculus.

Annotated activities:
- Pik3c2b has lipid kinase activity [direct assay: PMID 17875942]
- Pik3c2b acts causally upstream of or within phosphatidylinositol 3-kinase/protein kinase B signal transduction [direct assay: PMID 17875942]
- Pik3c2b acts causally upstream of or within cellular response to starvation [genetic interaction: PMID 24098492]
- Pik3c2b acts causally upstream of or within autophagosome organization [genetic interaction: PMID 24098492]
- Pik3c2b acts causally upstream of or within phosphatidylinositol-3-phosphate biosynthetic process [genetic interaction: PMID 24098492]
- Pik3c2b acts causally upstream of or within macroautophagy [genetic interaction: PMID 24098492]
- Pik3c2b has protein binding; input Itsn1 [physical interaction: PMID 17875942]
Other statements:
- Pik3c2b (located in endocytic vesicle) [direct assay: PMID 17875942]